D-mannosyl-1D-myo-inositol (1)-monophosphate (cpd31937) in ModelSEED biochemistry

formula C12H21O14P, charge -2, mass 420.263; SMILES O=P([O-])([O-])O[C@H]1[C@H](O)[C@@H](O)[C@H](O[C@H]2O[C@H](CO)[C@@H](O)[C@H](O)[C@@H]2O)[C@@H](O)[C@H]1O; InChIKey RKBZSOHCWNFBLV-AMEHKVJOSA-L

Synonyms: alpha-D-mannosyl-1D-myo-inositol (1)-monophosphate; phosphoinositol-alpha-mannoside; phosphoinositol-beta-mannoside

MetaCyc CPD-14767

Formed in:
- H2O + MIPC <=> H+ + Alpha-hydroxyphytoceramides + D-mannosyl-1D-myo-inositol (1)-monophosphate (rxn48475)
- H2O + (4R)-4-hydroxy-N-[(2R)-2-hydroxy-very-long-chain-acyl]-1-O-{[6-O-(alpha-D-mannosyl)-1D-myo-inositol-1-O-yl]hydroxyphosphoryl}sphinganine <=> H+ + D-mannosyl-1D-myo-inositol (1)-monophosphate + a very-long-chain (2'R)-2'-hydroxy-phytoceramide (rxn57123)